5-methoxycarbonylmethyl-2-thiouridine-tRNA biosynthesis in Vanderwaltozyma polyspora (strain ATCC 22028 / DSM 70294 / BCRC 21397 / CBS 2163 / NBRC 10782 / NRRL Y-8283 / UCD 57-17) (Kluyveromyces polysporus)

Class: tRNA modification

Member: Cytoplasmic tRNA 2-thiolation protein 2, gene NCS2, UniProt A7TGI5
  Location: Cytoplasm
  Function: Plays a central role in 2-thiolation of mcm(5)S(2)U at tRNA wobble positions of tRNA(Lys), tRNA(Glu) and tRNA(Gln). May act by forming a heterodimer with NCS6 that ligates sulfur from thiocarboxylated URM1 onto the uridine of tRNAs at wobble position. Prior mcm(5) tRNA modification by the elongator complex is required for 2-thiolation. May also be involved in protein urmylation.
  Evidence for the pathway: by sequence model
Member: Cytoplasmic tRNA 2-thiolation protein 1, gene NCS6, UniProt A7TER7, EC 2.7.7.-
  Location: Cytoplasm
  Function: Plays a central role in 2-thiolation of mcm(5)S(2)U at tRNA wobble positions of tRNA(Lys), tRNA(Glu) and tRNA(Gln). Directly binds tRNAs and probably acts by catalyzing adenylation of tRNAs, an intermediate required for 2-thiolation. It is unclear whether it acts as a sulfurtransferase that transfers sulfur from thiocarboxylated URM1 onto the uridine of tRNAs at wobble position. Prior mcm(5) tRNA modification by the elongator complex is required for 2-thiolation. May also be involved in protein urmylation.
  Evidence for the pathway: by sequence model
Member: Adenylyltransferase and sulfurtransferase UBA4, gene UBA4, UniProt A7THV5, EC 2.7.7.-, 2.8.1.-
  Cofactors: Zn(2+)
  Location: Cytoplasm, cytosol
  Function: Plays a central role in 2-thiolation of mcm(5)S(2)U at tRNA wobble positions of cytosolic tRNA(Lys), tRNA(Glu) and tRNA(Gln). Acts by mediating the C-terminal thiocarboxylation of sulfur carrier URM1. Its N-terminus first activates URM1 as acyl-adenylate (-COAMP), then the persulfide sulfur on the catalytic cysteine is transferred to URM1 to form thiocarboxylation (-COSH) of its C-terminus. The reaction probably involves hydrogen sulfide that is generated from the persulfide intermediate and that acts as a nucleophile towards URM1. Subsequently, a transient disulfide bond is formed. Does not use thiosulfate as sulfur donor; NFS1 probably acting as a sulfur donor for thiocarboxylation reactions. Prior mcm(5) tRNA modification by the elongator complex is required for 2-thiolation. May also be involved in protein urmylation.
  Evidence for the pathway: by sequence model
Member: Ubiquitin-related modifier 1, gene URM1, UniProt A7TQ77
  Location: Cytoplasm
  Function: Acts as a sulfur carrier required for 2-thiolation of mcm(5)S(2)U at tRNA wobble positions of cytosolic tRNA(Lys), tRNA(Glu) and tRNA(Gln). Serves as sulfur donor in tRNA 2-thiolation reaction by being thiocarboxylated (-COSH) at its C-terminus by the MOCS3 homolog UBA4. The sulfur is then transferred to tRNA to form 2-thiolation of mcm(5)S(2)U. Prior mcm(5) tRNA modification by the elongator complex is required for 2-thiolation. Also acts as a ubiquitin-like protein (UBL) that is covalently conjugated via an isopeptide bond to lysine residues of target proteins such as AHP1. The thiocarboxylated form serves as substrate for conjugation and oxidative stress specifically induces the formation of UBL-protein conjugates.
  Evidence for the pathway: by sequence model
